EC 5.3.1.8: mannose-6-phosphate isomerase

Reaction catalysed:
- D-mannose 6-phosphate = D-fructose 6-phosphate
Other names: phosphohexoisomerase; phosphohexomutase; phosphomannoisomerase; phosphomannose isomerase
Class: Isomerases (EC 5.-.-.-) > Intramolecular oxidoreductases (EC 5.3.-.-) > Interconverting aldoses and ketoses (EC 5.3.1.-)
Rhea reactions: D-mannose 6-phosphate = D-fructose 6-phosphate (RHEA:12356)
Cofactors recorded on its proteins: Zn(2+) (28), Co(2+) (4)
Pathways recorded on its proteins:
- Nucleotide-sugar biosynthesis; GDP-alpha-D-mannose biosynthesis; alpha-D-mannose 1-phosphate from D-fructose 6-phosphate (27)
- Nucleotide-sugar biosynthesis; GDP-alpha-D-mannose biosynthesis; GDP-alpha-D-mannose from alpha-D-mannose 1-phosphate (GTP route) (6)

Swiss-Prot proteins (42 in 39 organisms):
- Aeropyrum pernix (strain ATCC 700893 / DSM 11879 / JCM 9820 / NBRC 100138 / K1): pgi/pmi (Q9YE01)
- Aquifex aeolicus (strain VF5): aq_750 (O66954)
- Arabidopsis thaliana (Mouse-ear cress): PMI1 (Q9M884), PMI2 (Q9FZH5)
- Aspergillus fumigatus (strain ATCC MYA-4609 / CBS 101355 / FGSC A1100 / Af293) (Neosartorya fumigata): pmi1 (Q66WM4)
- Aspergillus nidulans (strain FGSC A4 / ATCC 38163 / CBS 112.46 / NRRL 194 / M139) (Emericella nidulans): manA (P29951)
- Bacillus subtilis (strain 168): manA (O31646), gmuF (O05511), yvyI (P39841)
- Bos taurus (Bovine): MPI (Q3SZI0)
- Caenorhabditis elegans: ZK632.4 (P34650)
- Caldicellulosiruptor bescii (strain ATCC BAA-1888 / DSM 6725 / KCTC 15123 / Z-1320) (Anaerocellum thermophilum): Athe_0619 (Q44407)
- Candida albicans (strain SC5314 / ATCC MYA-2876) (Yeast): PMI1 (P34948)
- Candida glabrata (strain ATCC 2001 / BCRC 20586 / JCM 3761 / NBRC 0622 / NRRL Y-65 / CBS 138) (Yeast) (Nakaseomyces glabratus): PMI1 (Q76IQ2)
- Cryptococcus deneoformans (strain JEC21 / ATCC MYA-565) (Cryptococcus neoformans var. neoformans serotype D): MAN1 (Q9HFU4)
- Dictyostelium discoideum (Social amoeba): mpi (Q54PA0)
- Echinococcus multilocularis (Fox tapeworm): PMIH (Q9GP38)
- Eremothecium gossypii (strain ATCC 10895 / CBS 109.51 / FGSC 9923 / NRRL Y-1056) (Yeast) (Ashbya gossypii): PMI1 (Q75AB5)
- Escherichia coli (strain K12): manA (P00946)
- Homo sapiens (Human): MPI (P34949)
- Macaca fascicularis (Crab-eating macaque) (Cynomolgus monkey): MPI (Q8HXX2)
- Mus musculus (Mouse): Mpi (Q924M7)
- Neurospora crassa (strain ATCC 24698 / 74-OR23-1A / CBS 708.71 / DSM 1257 / FGSC 987): 103E1.170 (Q870Y1)
- Ogataea parapolymorpha (strain ATCC 26012 / BCRC 20466 / JCM 22074 / NRRL Y-7560 / DL-1) (Yeast) (Hansenula polymorpha): PMI40 (Q8J093)
- Pan troglodytes (Chimpanzee): MPI (A5A6K3)
- Pseudomonas aeruginosa (strain ATCC 15692 / DSM 22644 / CIP 104116 / JCM 14847 / LMG 12228 / 1C / PRS 101 / PAO1): algA (P07874)
- Pseudomonas fluorescens: algA (P59785)
- Pseudomonas putida (strain ATCC 47054 / DSM 6125 / CFBP 8728 / NCIMB 11950 / KT2440): algA (Q88ND5)
- Pseudomonas syringae pv. tomato (strain ATCC BAA-871 / DC3000): algA (Q887Q9)
- Pyrobaculum aerophilum (strain ATCC 51768 / DSM 7523 / JCM 9630 / CIP 104966 / NBRC 100827 / IM2): pgi/pmi (Q8ZWV0)
- Pyrobaculum calidifontis (strain DSM 21063 / JCM 11548 / VA1): Pcal_0606 (A3MTR6)
- Rattus norvegicus (Rat): Mpi (Q68FX1)
- Rhizobium meliloti (strain 1021) (Ensifer meliloti) (Sinorhizobium meliloti): pmi (P29954)
- Saccharomyces cerevisiae (strain ATCC 204508 / S288c) (Baker's yeast): PMI40 (P29952)
- Salmonella typhimurium (strain LT2 / SGSC1412 / ATCC 700720): manA (P25081)
- Schizosaccharomyces pombe (strain 972 / ATCC 24843) (Fission yeast): pmi40 (O43014)
- Shigella flexneri: manA (Q83KZ1)
- Streptococcus mutans serotype c (strain ATCC 700610 / UA159): pmi (Q59935)
- Thermoplasma acidophilum (strain ATCC 25905 / DSM 1728 / JCM 9062 / NBRC 15155 / AMRC-C165): Ta1419 (Q9HIC2)
- Thermoplasma volcanium (strain ATCC 51530 / DSM 4299 / JCM 9571 / NBRC 15438 / GSS1): TV1464 (Q978F3)
- Xanthomonas campestris pv. campestris (strain ATCC 33913 / DSM 3586 / NCPPB 528 / LMG 568 / P 25): xanB (P0C7J3)
- Xanthomonas campestris pv. campestris (strain B100): xanB (B0RVK6)
